Organism: Homo sapiens

Receptors in cell-cell communication lists:
LAG3 (Lymphocyte activation gene 3 protein): listed by ICELLNET v2; Checkpoint: Lag3; PMID 26927206, 22437870

Ligand: HLA-DPA3